Gabarapl1: innate immunity interactions
Curated in InnateDB. Organism: Mus musculus.

- Cleavage reaction involving ATG4B and Gabarapl1 (protein cleavage). protease assay, epithelial cell, embryonic kidney cell line, PMID 16704426
- FOXO3 interacts with Gabarapl1 (physical association; Gabarapl1 dna). chromatin immunoprecipitation assay, skeletal muscle myoblast, myoblast cell line, PMID 18054316